# mitochondrial inner membrane protease ATP23
KEGG ortholog K18156
Symbol: ATP23, XRCC6BP1
EC: 3.4.24.-

Functional classification:
  KEGG Orthology (KO) > Brite Hierarchies > Protein families: genetic information processing > Mitochondrial biogenesis
  Mitochondrial biogenesis > Mitochondrial DNA transcription, translation, and replication factors > Mitochondrial transcription and translation factors > Other mitochondrial DNA transcription and translation factors

Genes in model organisms:
  Homo sapiens (human): ATP23
  Mus musculus (house mouse): Atp23
  Drosophila melanogaster (fruit fly): CG5131
  Saccharomyces cerevisiae (budding yeast): ATP23
  Arabidopsis thaliana (thale cress): AT3G03420
  Rattus norvegicus (rat): Atp23
  Danio rerio (zebrafish): atp23
  Schizosaccharomyces pombe (fission yeast): atp23
  Oryza sativa japonica (Japanese rice): 4336195, 4352004

References:
  Zeng X et al. The metalloprotease encoded by ATP23 has a dual function in processing and assembly of subunit 6 of mitochondrial ATPase. Mol Biol Cell 18:617-26 (2007) doi:10.1091/mbc.E06-09-0801
